MNXR196900: reaction in the MetaNetX namespace

Reaction: S-adenosyl-L-homocysteine (MNXM1102167) + ovothiol (MNXM1368291) + H(+) (MNXM1) = mercaptohistidine (MNXM1363709) + S-adenosyl-L-methionine (MNXM1363767)
Mass and charge balanced.

The same reaction in each source database:
- ModelSEED rxn46271: S-Adenosyl-L-methionine + mercaptohistidine = S-Adenosyl-homocysteine + H+ + ovothiol
